Pathway: L-leucine biosynthesis
Organism: Neisseria gonorrhoeae (strain ATCC 700825 / FA 1090)

Class: Amino-acid biosynthesis

Sub-pathway: L-leucine from 3-methyl-2-oxobutanoate
Step 1 of 4: 2-isopropylmalate synthase, gene leuA (NGO_0848), UniProt Q5F8D4, EC 2.3.3.13
  3-methyl-2-oxobutanoate + acetyl-CoA + H2O = (2S)-2-isopropylmalate + CoA + H(+) [RHEA:21524]
  Cofactors: Mn(2+)
  Location: Cytoplasm
  Function: Catalyzes the condensation of the acetyl group of acetyl-CoA with 3-methyl-2-oxobutanoate (2-ketoisovalerate) to form 3-carboxy-3-hydroxy-4-methylpentanoate (2-isopropylmalate).
  Evidence for the pathway: by sequence model
Step 2 of 4: 3-isopropylmalate dehydratase large subunit, gene leuC (NGO_0679), UniProt Q5F8T1, EC 4.2.1.33
  (2R,3S)-3-isopropylmalate = (2S)-2-isopropylmalate [RHEA:32287]
  Cofactors: [4Fe-4S] cluster
  Evidence for the pathway: by sequence model
Step 2 of 4: 3-isopropylmalate dehydratase small subunit, gene leuD (NGO_0677), UniProt Q5F8T3, EC 4.2.1.33
  (2R,3S)-3-isopropylmalate = (2S)-2-isopropylmalate [RHEA:32287]
  Function: Catalyzes the isomerization between 2-isopropylmalate and 3-isopropylmalate, via the formation of 2-isopropylmaleate.
  Evidence for the pathway: by sequence model
Step 3 of 4: 3-isopropylmalate dehydrogenase, gene leuB (NGO_0674), UniProt Q5F8T6, EC 1.1.1.85
  (2R,3S)-3-isopropylmalate + NAD(+) = 4-methyl-2-oxopentanoate + CO2 + NADH [RHEA:32271]
  Cofactors: Mg(2+), Mn(2+)
  Location: Cytoplasm
  Function: Catalyzes the oxidation of 3-carboxy-2-hydroxy-4-methylpentanoate (3-isopropylmalate) to 3-carboxy-4-methyl-2-oxopentanoate. The product decarboxylates to 4-methyl-2 oxopentanoate.
  Evidence for the pathway: by sequence model
